ITGAL: innate immunity interactions
Curated in InnateDB. Organism: Homo sapiens.

- Complex of 3 interactors (physical association). anti bait coimmunoprecipitation, B cell, B-lymphoblastoid cell line, PMID 9442085
- Complex of 3 interactors (physical association). enzyme linked immunosorbent assay, PMID 12208882
- Complex of 3 interactors (physical association). enzyme linked immunosorbent assay, PMID 16985175
- ITGAL interacts with FLOT1 (physical association). anti bait coimmunoprecipitation, T cell, peripheral blood mononuclear cell, PMID 17634952
- ITGAL interacts with LGALS8 (physical association). pull down, T cell, T-lymphocyte cell line, PMID 18024965
- ITGAL interacts with LGALS9 (physical association). pull down, T cell, T-lymphocyte cell line, PMID 18024965